bdkrb1 (ZFIN:ZDB-GENE-030814-1)
Organism: Danio rerio
Type: Gene Ontology causal activity model

Annotated activities:
- bdkrb1 has bradykinin receptor activity [direct assay: PMID 12049646]